Candidate Homo sapiens genes, from OCR of the figure and alias matching: IFNAR1, IFNAR2, TYK2, JAK1, STAT2, STAT1, IRF9, MTOR
Candidate Mus musculus genes, from OCR of the figure and alias matching: Ifnar1, Ifnar2, Tyk2, Jak1, Stat2, Stat1, Irf9, Mtor

Caption: Type I IFNs signal transduction pathway. Type I IFNs bind to IFNAR1/IFNAR2 heterodimers to drive the activation of TYK2 and JAK1, which results in the accumulation of activated STAT1 and in the subsequent formation of STAT1–STAT2 heterodimers. Then, the dimerized STATs are combined with IRF9 to form ISGF3, which interacts with ISREs to induce the synthesis of various proteins from ISGs. Meanwhile, “non-classical” pathways, such as the MAPK, mTOR, and GCD pathways, are activated by type I IFNs and trigger the expression of additional ISGs
Paper: Type I interferon-mediated tumor immunity and its role in immunotherapy. Renren Yu, et al. Cell Mol Life Sci. 2022;79(3):191. PMC8924142, F1
Pathway figure: Type I interferon-mediated tumor immunity and its role in immunotherapy
